NKCC2 regulation
Regulation of the NKCC2 ion cotransporter by SPAK-OSR1-dependent and -independent pathways. Ciaran Richardson, et al. J Cell Sci. 2011 Mar 1;124(5):789-800. PMC3114804, F10

Proposed mechanism of NKCC2 regulation. The WNK-SPAK-OSR1 signalling pathway and an additional signalling pathway, possibly through AMPK, regulate NKCC2 activity. Inhibitors of SPAK-OSR1 would be predicted to be effective agents at reducing blood pressure by suppressing activity of both NCC and NKCC2.

Text mining of the figure suggests these Mus musculus genes: Wnk1, Osr1, ci
